Organism: Homo sapiens

Regulation collected from pathway and interaction resources:
Signalling regulators without a cited paper, each activates [this gene product]: CAV1, FCER1A, GSS, MTCP1, PRNP, PTK2, PTPRC, SH2D1A, YES1 [KEGG]
Signalling regulators without a cited paper, each inhibits [this gene product]: CBLB, LYN [KEGG]
AR (Androgen receptor) regulates transcription of [this gene product] [HTRIdb; PMID 20610535]
Binding partners, no direction known: DES [BioGRID, HINT, HPRD; PMID 11353857, 33961781]; DTNA [HPRD, Lit-BM-17, SPIKE; PMID 11353857, 16713569]; VCL [Adhesome, Wang; PMID 11418616]; VIM [Adhesome, Wang; PMID 6751558]

Intercellular roles and location: adherens junction, intracellular, intracellular intercellular related

Target: SYNM
Identifier: O15061
Protein name: Synemin